UHMK1: innate immunity interactions
Curated in InnateDB. Organism: Homo sapiens.

- UHMK1 interacts with ELAVL1 (physical association; UHMK1 rna). anti bait coimmunoprecipitation, epithelial cell, cervical cancer cell line, PMID 19322201